Relations of Homo sapiens PIGC in Comparative Toxicogenomics Database, through Pathway Commons
Pathway Commons computed the links between genes from records about chemicals. Many just mean that two genes share a chemical or a treatment in the cited papers.

PIGC is affected by 17beta-estradiol [PMID 23019147]; 2,3,7,8-tetrachlorodibenzodioxine [PMID 11007951, 21215274, 33387578]; CGP 52608 [PMID 28238834]; N(alpha)-methyl-L-tryptophan [PMID 31054353]; acrolein [PMID 32699268]; alpha-pinene [PMID 32699268]; atrazine [PMID 22378314]; cadmium atom [PMID 24376830]; cobalt dichloride [PMID 19376846]; copper(II) sulfate [PMID 19549813]; cyclosporin A [PMID 25562108]; cylindrospermopsin [PMID 24921660]; dicrotophos [PMID 28302478]; doxorubicin [PMID 29803840]; hydrogen peroxide [PMID 18951874]; ozone [PMID 32699268]; paracetamol [PMID 21420995]; potassium chromate [PMID 22714537]; silicon dioxide [PMID 25351596]; testosterone [PMID 33359661]; theophylline [PMID 18951874]; urethane [PMID 28818685]; valproic acid [PMID 23179753, 25979313, 29154799]; volatile organic compound [PMID 32699268].
PIGC is in a complex with RORA.